Organism: Photorhabdus laumondii subsp. laumondii (strain DSM 15139 / CIP 105565 / TT01) (Photorhabdus luminescens subsp. laumondii)

Sub-pathway: (S)-malate from fumarate
Step 1 of 1: Fumarate hydratase class II, gene fumC (plu2359), UniProt Q7N4H8, EC 4.2.1.2
  (S)-malate = fumarate + H2O [RHEA:12460]
  Location: Cytoplasm
  Evidence for the pathway: by sequence model

Sub-pathway: succinate from succinyl-CoA (ligase route)
Step 1 of 1: Succinate--CoA ligase [ADP-forming] subunit beta, gene sucC (plu1432), UniProt Q7N6V5, EC 6.2.1.5
  succinyl-CoA + ADP + phosphate => succinate + ATP + CoA [RHEA:17661]
  succinyl-CoA + GDP + phosphate => GTP + succinate + CoA [RHEA:22120]
  Cofactors: Mg(2+)
  Evidence for the pathway: by sequence model

Pathway: tricarboxylic acid cycle (carbohydrate metabolism) in Photorhabdus laumondii subsp. laumondii (strain DSM 15139 / CIP 105565 / TT01) (Photorhabdus luminescens subsp. laumondii).
